Cerivastatin sodium (JAN/USAN)
KEGG drug D00889
Also called: Baycol (TN)

Properties
- Formula: C26H33FNO5. Na
- Exact mass: 481.2240
- Mol weight: 481.53

Efficacy
- Antihyperlipidemic, HMG-CoA reductase inhibitor

Targets
- HMGCR

Pathways of the targets
- Terpenoid backbone biosynthesis (hsa00900)

Metabolism
- Enzyme: CYP2C8, CYP3A4

Class
- Hypolipidemic agent
- DG01946  Hypolipidemic agent
- DG01660  HMG-CoA reductase inhibitor
- Metabolizing enzyme substrate
- DG02918  CYP2C8 substrate
- DG01633  CYP3A/CYP3A4 substrate
- DG02913  CYP3A4 substrate

Classification
- Anatomical Therapeutic Chemical (ATC) classification > C CARDIOVASCULAR SYSTEM > C10 LIPID MODIFYING AGENTS > C10A LIPID MODIFYING AGENTS, PLAIN > C10AA HMG CoA reductase inhibitors > C10AA06 Cerivastatin
- Drug groups > Hypolipidemic agent > DG01946  Hypolipidemic agent > DG01660  HMG-CoA reductase inhibitor > DG00356  Cerivastatin
- Drug groups > Metabolizing enzyme substrate > DG02918  CYP2C8 substrate > DG00356  Cerivastatin
- Drug groups > Metabolizing enzyme substrate > DG01633  CYP3A/CYP3A4 substrate > DG02913  CYP3A4 substrate > DG00356  Cerivastatin
- Target-based classification of drugs > Enzymes > Oxidoreductases (EC1) > Dehydrogenases > HMGCR
- Drug metabolizing enzymes and transporters [br08309.html] > Drug metabolizing enzymes

Comment
- ATC code: C10AA06
- Chemical structure group: DG00356

Cross-references
- CAS: 143201-11-0
- PubChem: 7847953
- ChEBI: 3559
- LigandBox: D00889
- J-GLOBAL: J712.494E
